PEX13 (SGD:S000004181)
GO-CAM causal activity model. Organism: Saccharomyces cerevisiae S288C.

Annotated activities:
- PEX13 acts in protein import into peroxisome matrix, docking [PMID 15798189]
- PEX13 has protein-macromolecule adaptor activity; input PEX7 [PMID 10087260]
- PEX13 has protein-macromolecule adaptor activity; input PEX14 [PMID 10087260]
- PEX13 has protein-macromolecule adaptor activity; input PEX5 [PMID 12595255]
Other statements:
- PEX13 (located in peroxisomal membrane) [PMID 8858167]
- PEX13 (part of peroxisomal importomer complex) [PMID 12667447]